ATG7 (ATG7 autophagy related 7 homolog (S. cerevisiae))
Signalling relations curated in SPIKE. Organism: Homo sapiens.

Upstream: FOXO1 activates (+) ATG7 by physical interaction. cytosolic FOXO1, txn independent, acetylated form binds Atg7 to promote autophagy after disassociation from SIRT2 [Zhao 2010, PMID 20543840]
Downstream: ATG7 activates (+) ATG3 by physical interaction. Atg7 functions as E1 and Atg3 functions as E2 in a ubiquitin like pathway conjugating LC3 and PE [Tanida 2002, PMID 11825910]
Downstream: ATG7 activates (+) MAP1LC3B. Atg7 is an E1-like enzyme for LC3 [Ichimura 2000, PMID 11100732] [Sou 2006, PMID 16303767]
Downstream: ATG7 activates (+) the regulation of the regulation of ATG5 by ATG12 by ATG10, acting on ATG10 [Tanida 2002, PMID 11890701] [Tanida 2001, PMID 11096062] [Mizushima 1998, PMID 9759731]
Downstream: ATG7 activates (+) ATG12. Promotes ubiquitin-like pathway
ATG7 functions as E1 for ATG12 [Tanida 2002, PMID 11890701] [Ichimura 2000, PMID 11100732] [Mizushima 1998, PMID 9759731] [Ohsumi 2001, PMID 11265251]
Downstream: ATG7 activates (+) the regulation of the regulation of MAP1LC3B by PE by ATG3, acting on ATG3 [Tanida 2002, PMID 11825910]
Downstream: ATG7 activates (+) ATG5 by ubiquitination [Ohsumi 2001, PMID 11265251]
Interacts with: GABARAPL1 [PMID 20562859]; GABARAP (Y2H) [PMID 16303767, 17145710, 20562859]; GABARAPL2 (Y2H) [PMID 16303767, 17145710, 20562859]; MAP1LC3B (Y2H) [PMID 17145710, 20562859]; MAP1LC3A [PMID 16303767, 20562859]